Organism: Homo sapiens
Category: Metabolite Pathway / Drug Action

Summary:
Levocetirizine is an H1-receptor antagonist used to treat symptoms associated with chronic allergic rhinitis and uncomplicated cases of chronic idiopathic urticaria. H1-antihistamines interfere with the agonist action of histamine at the H1 receptor and are administered to attenuate inflammatory process in order to treat conditions such as allergic rhinitis, allergic conjunctivitis, and urticaria. H1-antihistamines act on H1 receptors in T-cells to inhibit the immune response, in blood vessels to constrict dilated blood vessels, and in smooth muscles of lungs and intestines to relax those muscles. H1-antihistamines interfere with the agonist action of histamine at the H1 receptor and are administered to attenuate inflammatory process in order to treat conditions such as allergic rhinitis, allergic conjunctivitis, and urticaria. Reducing the activity of the NF-κB immune response transcription factor through the phospholipase C and the phosphatidylinositol (PIP2) signalling pathways also decreases antigen presentation and the expression of pro-inflammatory cytokines, cell adhesion molecules, and chemotactic factors. Furthermore, lowering calcium ion concentration leads to increased mast cell stability which reduces further histamine release. First-generation antihistamines readily cross the blood-brain barrier and cause sedation and other adverse central nervous system (CNS) effects (e.g. nervousness and insomnia). Second-generation antihistamines are more selective for H1-receptors of the peripheral nervous system (PNS) and do not cross the blood-brain barrier. Consequently, these newer drugs elicit fewer adverse drug reactions.

Proteins:
Nuclear factor NF-kappa-B p105 subunit (NFKB1, P19838); Inositol 1,4,5-trisphosphate receptor type 1 (ITPR1, Q14643); Protein kinase C alpha type (PRKCA, P17252); Voltage-dependent P/Q-type calcium channel subunit alpha-1A (CACNA1A, O00555); Voltage-dependent L-type calcium channel subunit beta-1 (CACNB1, Q02641); Voltage-dependent calcium channel subunit alpha-2/delta-2 (CACNA2D2, Q9NY47); Histamine H1 receptor (HRH1, P35367); Phospholipase

Genes in the diagram:
PRKCB, GNAQ, PLCB1

Compounds and other labels in the diagram:
Antigen; Calcium; diacylglycerol; Histamine; Inhibition; Inositol 1,4,5-trisphosphate; Levocetirizine; Phosphatidylinositol 4,5-bisphosphate; Protein

References:
PMID 22035879, PMID 7913608, PMID 2174351, PMID 31869110, PMID 29126136, PMID 11118617, PMID 10760467, PMID 9628581, PMID 7945203, PMID 7852357, PMID 7500840, PMID 11176968, PMID 10049321, PMID 8898206, PMID 1385409, PMID 1309651, PMID 7916667, PMID 9880589

Pathway: Levocetirizine H1-Antihistamine Immune Response Action Pathway (SMP0175093, PW176780)